FAM107A (family with sequence similarity 107, member A)
Signalling relations curated in SPIKE. Organism: Homo sapiens.

Interacts with: TRIM37 (Y2H) [PMID 16189514, 17145710]; TADA2A (Y2H) [PMID 16189514, 17145710]; USP15 (Y2H) [PMID 17145710, 17353931]; NINL (Y2H) [PMID 16189514]; TRAF2 (Y2H) [PMID 16189514, 17145710]; TXN (Y2H) [PMID 17145710]; WDR47 (Y2H) [PMID 16169070, 17145710]; KRT19 (Y2H) [PMID 16189514]; KRT15 (Y2H) [PMID 16189514, 17145710]; USHBP1 (Y2H) [PMID 16189514, 17145710]; CIP2A (Y2H) [PMID 16169070]; CALCOCO2 (Y2H) [PMID 16189514, 17145710]; KRTAP4-12 (Y2H) [PMID 16189514, 17145710]; VIM (Y2H) [PMID 16189514, 17145710]; EFEMP2 (Y2H) [PMID 16189514, 17145710]; DCD (Y2H) [PMID 17145710, 17353931]; CCDC85B (Y2H) [PMID 16189514]; BEGAIN (Y2H) [PMID 16189514]; CANX (Y2H) [PMID 16169070, 17145710]; CTPS1 (Y2H) [PMID 17145710]; LDOC1 (Y2H) [PMID 16189514, 17145710]; PPP2R2A (Y2H) [PMID 17145710, 17353931]; HOOK2 (Y2H) [PMID 16189514, 17145710]